# L-aspartate oxidase (nadB, UniProt P10902)

Organism: Escherichia coli K-12
EC: 1.4.3.16

## Reactions catalysed
L-Aspartic acid + Water + Oxygen => Oxalacetic acid + Ammonia + Hydrogen peroxide
L-Aspartic acid + Oxygen => Hydrogen peroxide + Hydrogen Ion + Iminoaspartic acid

## Function
Involved in electron carrier activity. Catalyzes the oxidation of L-aspartate to iminoaspartate.